solute carrier family 38 (sodium-coupled neutral amino acid transporter), member 9
KEGG ortholog K14995
Symbol: SLC38A9

## Pathways
Lysosome (map04142)
mTOR signaling pathway (map04150)

## Functional classification
KEGG Orthology (KO) > Brite Hierarchies > Protein families: signaling and cellular processes > Transporters
Transporters > Solute carrier family (SLC) > SLC38: System A and System N sodium-coupled neutral amino acid transporter

## Genes in model organisms
Homo sapiens (human): SLC38A9
Mus musculus (house mouse): Slc38a9
Caenorhabditis elegans (nematode): F13H10.3
Rattus norvegicus (rat): Slc38a9
Danio rerio (zebrafish): slc38a9

## Cross-references
TC: 2.A.18.6

## References
Schioth HB et al. Evolutionary origin of amino acid transporter families SLC32, SLC36 and SLC38 and physiological, pathological and therapeutic aspects. Mol Aspects Med 34:571-85 (2013) doi:10.1016/j.mam.2012.07.012
